Operon: ucpA
Species: Escherichia coli K-12 MG1655
Database: RegulonDB 14.5
Location: 2543832-2544623, reverse strand
Promoter sequences: the transcription start is the capital letter

Genes in order:
1. ucpA (b2426): oxidoreductase UcpA

Transcription units:
- ucpA, from promoter ucpAp1, start -41 from ucpA, sequence tttcctgaattagtgagctgatccgcagcaatattttgtttatcctgtattttcagagggAatggagtgtaacgctctgta. Weak evidence.
- ucpA, from promoter ucpAp2, start -48 from ucpA, sequence ttgagattttcctgaattagtgagctgatccgcagcaatattttgtttatcctgtattttCagagggaatggagtgtaacg. Weak evidence.
